MNXR169748: reaction in the MetaNetX namespace

Reaction: PMF (MNXM01) [side 1] + diphosphate (MNXM11) [side 1] + docosanoyl-CoA (MNXM726559) [side 1] + AMP (MNXM728294) [side 1] = PMF (MNXM01) [side 2] + ATP (MNXM3) [side 1] + docosanoate (MNXM7102) [side 2] + CoA (MNXM727276) [side 1]
Mass and charge balanced. Transport between compartments.
Compounds:
- PMF (MNXM01; mnx:PMF), H, charge 1, SMILES [H+]
- diphosphate (MNXM11; chebi:33019), HO7P2, charge -3, SMILES [H]OP(=O)([O-])OP(=O)([O-])[O-]
- docosanoyl-CoA (MNXM726559; chebi:65059), C43H74N7O17P3S, charge -4, SMILES CCCCCCCCCCCCCCCCCCCCCC(=O)SCCNC(=O)CCNC(=O)[C@H](O)C(C)(C)COP(=O)([O-])OP(=O)([O-])OC[C@H]1O[C@@H](N2C=NC3=C2N=CN=C3N)[C@H](O)[C@@H]1OP(=O)([O-])[O-]
- AMP (MNXM728294; chebi:456215), C10H12N5O7P, charge -2, SMILES NC1=NC=NC2=C1N=CN2[C@@H]1O[C@H](COP(=O)([O-])[O-])[C@@H](O)[C@H]1O
- ATP (MNXM3; chebi:30616), C10H12N5O13P3, charge -4, SMILES NC1=NC=NC2=C1N=CN2[C@@H]1O[C@H](COP(=O)([O-])OP(=O)([O-])OP(=O)([O-])[O-])[C@@H](O)[C@H]1O
- docosanoate (MNXM7102; chebi:23858), C22H43O2, charge -1, SMILES CCCCCCCCCCCCCCCCCCCCCC(=O)[O-]
- CoA (MNXM727276; chebi:57287), C21H32N7O16P3S, charge -4, SMILES CC(C)(COP(=O)([O-])OP(=O)([O-])OC[C@H]1O[C@@H](N2C=NC3=C2N=CN=C3N)[C@H](O)[C@@H]1OP(=O)([O-])[O-])[C@@H](O)C(=O)NCCC(=O)NCCS

The same reaction in each source database:
- Rhea 51828: docosanoate(out) + ATP(in) + CoA(in) + H(+)(out) = docosanoyl-CoA(in) + AMP(in) + diphosphate(in) + H(+)(in)
